Organism: Homo sapiens
Source: CellTypist, cell type

Members (8):
- CTAG2, HPN, HUNK, KIAA0087, LST1, NMU, RBM24, SCN1B

Category: ILC precursor